MIBiG BGC0000280: 2,4-diacetylphloroglucinol

Organism: Pseudomonas fluorescens (NCBI taxon 294)
Biosynthetic class: PKS
Locus: AF497760.1. Evidence linking the locus to the compound: Knock-out studies; Gene expression correlated with compound production
Annotation: completeness partial, quality questionable.

Compounds
- 2,4-diacetylphloroglucinol: C10H10O5, 210.0528 Da; SMILES CC(=O)C1=C(C(=C(C=C1O)O)C(=O)C)O; bioactivity: antifungal; database ids pubchem:16547

Genes, in cluster order
- AAM27406.1: PhlF. predicted role: regulatory
- AAM27405.1: PhlA. predicted role: biosynthetic, additional
- AAM27404.1: PhlC. predicted role: biosynthetic, additional; domains ketoacyl-synt
- AAM27407.1: PhlB
- AAM27403.1: PhlD. predicted role: biosynthetic; domains Chal_sti_synt_N
- AAM27402.1: PhlE. predicted role: transport

References: PMID 15256586, PMID 12003942, PMID 10708392, PMID 19181839, PMID 23624246